Organism: Penicillium rubens (strain ATCC 28089 / DSM 1075 / NRRL 1951 / Wisconsin 54-1255) (Penicillium chrysogenum)

Member: Probable E3 ubiquitin ligase complex SCF subunit sconB, gene sconB, UniProt B6GZA1
  Function: Component of the SCF(sconB) E3 ubiquitin ligase complex involved in the regulation of sulfur metabolite repression, probably by mediating the inactivation or degradation of the metR transcription factor.

Pathway: protein ubiquitination (protein modification) in Penicillium rubens (strain ATCC 28089 / DSM 1075 / NRRL 1951 / Wisconsin 54-1255) (Penicillium chrysogenum).
